Causal activity model. Organism: Danio rerio.

1. activity of kdm4aa [DOI:10.1016/j.aaf.2022.05.005]
   is causally upstream of or within regulation of developmental pigmentation [DOI:10.1016/j.aaf.2022.05.005]
2. activity of kdm4aa [DOI:10.1016/j.aaf.2022.05.005]
   is causally upstream of or within regulation of bone development [DOI:10.1016/j.aaf.2022.05.005]

Gene products: kdm4aa

Model: Regulation of bone development enabled by kdm4aa Drer